Organisms with evidence: Arabidopsis thaliana, Pseudomonas aeruginosa, Vibrio cholerae, Bacillus subtilis, Escherichia coli str. K-12 substr. MG1655, Yersinia enterocolitica, Catharanthus roseus
Source: MetaCyc
The source copy stores no step order; order and directions below are inferred from shared metabolites.

Reaction steps:
1. chorismate <=> isochorismate (EC 5.4.4.2)
   enzyme: isochorismate synthase [Arabidopsis thaliana], encoded by ICS1 (At1g74710); located in chloroplast
   enzyme: isochorismate synthase [Pseudomonas aeruginosa], encoded by pchA (PA4231)
   enzyme: vibriobactin-specific isochorismate synthase [Vibrio cholerae], encoded by vibC (VC_0773)
   enzyme: isochorismate synthase [Bacillus subtilis], encoded by menF (BSU30830), dhbC (BSU31990)
   enzyme: isochorismate synthase, gene not recorded; cofactors: Mg2+
   enzyme: isochorismate synthase [Escherichia coli], encoded by entC (b0593); cofactors: Mg2+
   enzyme: isochorismate synthase [Escherichia coli], encoded by menF (b2265); cofactors: Mg2+; inhibited by N-ethylmaleimide, 2-mercaptoethanol, L-dithiothreitol; located in cytosol
   enzyme: isochorismate synthase [Yersinia enterocolitica], encoded by irp9 (Q9X9I8)
   enzyme: isochorismate synthase [Catharanthus roseus], encoded by ICS
2. H2O + isochorismate => pyruvate + (2S,3S)-2,3-dihydroxy-2,3-dihydrobenzoate (EC 3.3.2.1)
   enzyme: isochorismatase, gene not recorded (protein holo EntB)
   enzyme: isochorismatase [Bacillus subtilis], encoded by dhbB (BSU31970)
   enzyme: vibriobactin-specific isochorismatase, gene not recorded (protein holo-[VibB protein monomer])
   enzyme: isochorismatase [Vibrio cholerae], encoded by vibB
   enzyme: isochorismatase [Escherichia coli], encoded by entB; located in cytosol, inner membrane (sensu Gram-negative Bacteria)
3. (2S,3S)-2,3-dihydroxy-2,3-dihydrobenzoate + NAD+ => 2,3-dihydroxybenzoate + NADH + H+ (EC 1.3.1.28)
   enzyme: 2,3-dihydro-2,3-dihydroxybenzoate dehydrogenase [Escherichia coli], encoded by entA (b0596); located in cytosol
   enzyme: 2,3-dihydro-2,3-dihydroxybenzoate dehydrogenase [Vibrio cholerae], encoded by vibA (VC_0774)
   enzyme: 2,3-dihydro-2,3-dihydroxybenzoate dehydrogenase [Bacillus subtilis], encoded by dhbA (BSU32000)
4. ATP + 2,3-dihydroxybenzoate + H+ => (2,3-dihydroxybenzoyl)adenylate + diphosphate (EC 2.7.7.58)
   enzyme: (2,3-dihydroxybenzoyl)adenylate synthase [Vibrio cholerae], encoded by vibE (VC_0772)
5. a 2,3-dihydroxybenzoyl-[VibB] + L-threonine + a VibF non-ribosomal peptide synthetase + ATP => a dihydroxyphenyl-5-methyloxazoline-[VibF] + a holo-[VibB aryl-carrier protein] + H2O + AMP + diphosphate + H+ (EC 6.3.2.-)
   enzyme: dihydroxyphenyl-5-methyloxazoline synthase, gene not recorded (protein Vibrio cholerae holo-VibF protein)
   enzyme: dihydroxyphenyl-5-methyloxazoline synthase [Vibrio cholerae], encoded by vibF
   follows step 9, 8, 6
6. (2,3-dihydroxybenzoyl)adenylate + a holo-[VibB aryl-carrier protein] => a 2,3-dihydroxybenzoyl-[VibB] + AMP + H+
   enzyme: 2,3-dihydroxybenzoate-VibB ligase [Vibrio cholerae], encoded by vibE (VC_0772)
   follows step 7, 4
7. a 2,3-dihydroxybenzoyl-[VibB] + norspermidine => norspermidine-2,3-dihydroxybenzoate + a holo-[VibB aryl-carrier protein] + H+
   enzyme: norspermidine-2,3-dihydroxybenzoate synthase [Vibrio cholerae], encoded by vibH (Q9KTV9)
8. a dihydroxyphenyl-5-methyloxazoline-[VibF] + norspermidine-2,3-dihydroxybenzoate => dihydroxyphenyl-5-methyloxazoline-norspermidine-2,3-dihydroxybenzoate + a VibF non-ribosomal peptide synthetase + 2 H+
   enzyme: dihydroxyphenyl-5-methyloxazoline-norspermidine-2,3-dihydroxybenzoate, gene not recorded (protein Vibrio cholerae holo-VibF protein)
   enzyme: dihydroxyphenyl-5-methyloxazoline-norspermidine-2,3-dihydroxybenzoate [Vibrio cholerae], encoded by vibF
   follows step 5
9. a dihydroxyphenyl-5-methyloxazoline-[VibF] + dihydroxyphenyl-5-methyloxazoline-norspermidine-2,3-dihydroxybenzoate => vibriobactin + a VibF non-ribosomal peptide synthetase
   enzyme: vibriobactin synthase, gene not recorded (protein Vibrio cholerae holo-VibF protein)
   enzyme: vibriobactin synthase [Vibrio cholerae], encoded by vibF
   follows step 5

Genes (17): ICS1, pchA, vibC, menF, entC, dhbC, irp9, ICS, dhbB, vibB, entB, entA, vibA, dhbA, vibE, vibF, vibH

The pathway described above is: vibriobactin biosynthesis

Identifier: PWY-6374
Pathway class: Siderophore and Metallophore Biosynthesis
Sub-pathways: 2,3-dihydroxybenzoate biosynthesis
Linked pathways: chorismate -> chorismate biosynthesis I
Expected taxonomic range: Vibrio cholerae
Key reactions: dihydroxyphenyl-5-methyloxazoline-norspermidine-2,3-dihydroxybenzoate; vibriobactin synthase
